acyl-CoA thioesterase II
KEGG ortholog K10805
Symbol: tesB
EC: 3.1.2.20

Reactions catalysed:
* Palmitoyl-CoA + H2O <=> CoA + Hexadecanoic acid (R01274)

Pathways:
* Biosynthesis of unsaturated fatty acids (map01040)

Functional classification:
* KEGG Orthology (KO) > Brite Hierarchies > Protein families: metabolism > Lipid biosynthesis proteins
* Enzymes > 3. Hydrolases > 3.1  Acting on ester bonds > 3.1.2  Thioester hydrolases > 3.1.2.20  acyl-CoA hydrolase
* Lipid biosynthesis proteins > Fatty acid synthase > Component type

Genes in model organisms:
* Escherichia coli K-12 MG1655: tesB
* Mycobacterium tuberculosis H37Rv: tesB1, tesB2
* Pseudomonas aeruginosa PAO1: tesB

Cross-references:
* COG: COG1946
* GO: 0047617

References:
* Naggert J et al. Cloning, sequencing, and characterization of Escherichia coli thioesterase II. J Biol Chem 266:11044-50 (1991) PMID:1645722
